GTPBP2: innate immunity interactions
Curated in InnateDB. Organism: Homo sapiens.

- Complex of 10 interactors (physical association). anti tag coimmunoprecipitation, epithelial cell, embryonic kidney cell line, PMID 21903422